Anti-PD-1/PD-L1 and associated predictive biomarkers
Mechanistic insights into the immune biomarker of perioperative immune checkpoint inhibitors for non-small cell lung cancer. Yanting Long, et al. Transl Lung Cancer Res. 2025 Jul 16;14(7). PMC12337034, F1

Mechanisms of anti-PD-1/PD-L1 and associated predictive biomarkers. The expression of PD-L1 on the tumor cell surface is regulated by multiple factors, including genes, micro-RNAs, and transcription factors. One mechanism that promotes PD-L1 expression is the activation of STATs transcription factors induced by IFN-γ. When PD-L1 on the surface of tumor cells or APCs (such as dendritic cells) binds to PD-1 on T cells, the PD-1/PD-L1 signaling pathway is activated, leading to the recruitment of phosphatase SHP-2 to the C-terminal ITSM. This reduces LCK-induced ZAP70 phosphorylation and downregulates the RAS and PI3K pathways, thereby inhibiting T cell proliferation and activation. Anti-PD-1/PD-L1 antibodies block the PD-1/PD-L1 signaling pathways, preventing SHP-2 aggregation, reactivating LCK-induced ZAP70 phosphorylation, and restoring TCR signaling. This process reactivates tumor-infiltrating lymphocytes, allowing them to proliferate, target, and eliminate tumor cells. Factors involved in this pathway, such as PD-L1 expression, have the potential as predictive biomarkers (indicated by green diamonds). This figure was created by Figdraw with ID: UPOOO145b5. CBC, complete blood count; ctDNA, circulating tumor DNA; DC, dendritic cell; ITSM, immunoreceptor tyrosine-based switch motif; ITIM, immunoreceptor tyrosine-based inhibition motif; MHC, major histocompatibility complex; PD-1, programmed cell death protein 1; PD-L1, programmed death-ligand 1; PD-L1 Ex, PD-L1 expression; PICs, peripheral immune cells; STATs, signal transducer and activator of transcription proteins; TCR, T cell receptor; TILs, tumor-infiltrating lymphocytes; TMB, tumor mutation burden; TLSs, tertiary lymphoid structures

Automatic matches of the figure's words to Homo sapiens gene names (unchecked): ZAP70, LCK, NIN
